An enzyme

[Reaction]
  3'-phosphoadenylyl sulfate + a galactosylceramide = adenosine 3',5'-bisphosphate + a galactosylceramidesulfate

[Reactions in KEGG]
  3'-Phosphoadenylyl sulfate + Digalactosylceramide <=> Adenosine 3',5'-bisphosphate + Digalactosylceramide sulfate (R05105)
  Galabiosylceramide + 3'-Phosphoadenylyl sulfate <=> Digalactosylceramide sulfate + Adenosine 3',5'-bisphosphate (R06122)
  3'-Phosphoadenylyl sulfate + Galactosylceramide <=> Adenosine 3',5'-bisphosphate + Sulfatide (R06279)
  3'-Phosphoadenylyl sulfate + Galactosyl-1-alkyl-2-acylglycerol <=> Adenosine 3',5'-bisphosphate + Seminolipid (R10805)
  3'-Phosphoadenylyl sulfate + Lactosylceramide <=> Adenosine 3',5'-bisphosphate + Lactosylceramide sulfate (R12960)
  3'-Phosphoadenylyl sulfate + Galactosylceramide <=> Adenosine 3',5'-bisphosphate + Sulfatide (R04017)

[Substrates]
  3'-phosphoadenylyl sulfate; galactosylceramide

[Products]
  adenosine 3',5'-bisphosphate; galactosylceramide sulfate

[Pathways]
  Ether lipid metabolism (map00565)
  Sphingolipid metabolism (map00600)
  Metabolic pathways (map01100)

The enzyme described above: galactosylceramide sulfotransferase
EC 2.8.2.11
Class: Transferases > Transferring sulfur-containing groups > Sulfotransferases
Systematic name: 3'-phosphoadenylyl-sulfate:galactosylceramide 3'-sulfonotransferase
Also called: GSase; 3'-phosphoadenosine-5'-phosphosulfate-cerebroside sulfotransferase; galactocerebroside sulfotransferase; galactolipid sulfotransferase; glycolipid sulfotransferase; glycosphingolipid sulfotransferase; 3'-phosphoadenylyl-sulfate:galactosylceramide 3'-sulfotransferase

[Comment]
  Also acts on lactosylceramide.

[Orthologs]
  galactosylceramide sulfotransferase (GAL3ST1, K01019): human GAL3ST1

[History]
  EC 2.8.2.11 created 1972, modified 1976

[References]
  McKhann GM et al. Metabolism of sulfatides. I. The effect of galactocerebrosides on the synthesis of sulfatides. Biochem Biophys Res Commun 20:109-13 (1965) PMID:5850675
  Sakakibara N et al. Association of elevated sulfatides and sulfotransferase activities with human renal cell carcinoma. Cancer Res 49:335-9 (1989) PMID:2562926
